A compound

Properties
Formula: C12H8O2
Exact mass: 184.0524
Mol weight: 184.19

Reactions
this compound + Oxygen + NADH + H+ <=> 2,2',3-Trihydroxydiphenylether + NAD+ (R05439, EC 1.14.12.-)

Pathways
Dioxin degradation (map00621)
Metabolic pathways (map01100)
Microbial metabolism in diverse environments (map01120)
Degradation of aromatic compounds (map01220)

The compound described above: Dibenzo-p-dioxin
KEGG compound C07732

Cross-references
CAS: 262-12-4
PubChem: 9934
ChEBI: 28891
J-GLOBAL: J34.854F
